Pathway figure: Therapeutic Process: fCA‐BExo accumulates at osteoporosis lesions via CD44‐mediated homing effects
Paper: PMC12713082
